Regulon: PyrR regulon
Organism: Streptococcus thermophilus CNRZ1066
Source: RegPrecise 3
Regulator type: RNA regulatory element
Size: 5 genes in 3 operons
Method: comparative genomics reconstruction; positions are relative to the first gene's start codon
Biological process: Pyrimidine metabolism
Effector: PyrR
Regulator family: RF00515
Regulog: PyrR - Streptococcaceae

Regulated operons:
Operon pyrF-pyrE
  Element: GTACCTTTAATCGAG... at -135 (score 52.1)
  pyrF (str0967): Orotidine 5'-phosphate decarboxylase (EC 4.1.1.23)
  pyrE (str0968): Orotate phosphoribosyltransferase (EC 2.4.2.10)
Operon pyrK-pyrD
  Element: TAACCTTTAAATGAG... at -106 (score 67.2)
  pyrK (str0954): Dihydroorotate dehydrogenase electron transfer subunit (EC 1.3.3.1)
  pyrD (str0955): Dihydroorotate dehydrogenase, catalytic subunit (EC 1.3.3.1)
Operon pyrR
  Element: AGTCCTTTAATTACT... at -124 (score 67.5)
  pyrR (str0523): Uracil phosphoribosyltransferase (EC 2.4.2.9) / Pyrimidine operon regulatory protein PyrR
